Organism: Homo sapiens
Source: miRTarBase
Content: experimentally tested microRNA to target interactions; genes are those of the organism named

Repressed targets with strong evidence (1):
- PAK1 (p21 (RAC1) activated kinase 1): Luciferase reporter assay, Western blotting, qRT-PCR, Flow cytometry (site CUUCUCCUUGCCUUGCUUCUCCCAUUUCC); PMID 36636079

Weak evidence from HITS-CLIP, PMID 19536157 (6):
- AJAP1 (adherens junctions associated protein 1)
- PGPEP1 (pyroglutamyl-peptidase I)
- TBC1D10B (TBC1 domain family member 10B)
- RBM48 (RNA binding motif protein 48)
- ATF7IP (activating transcription factor 7 interacting protein)
- DPYSL5 (dihydropyrimidinase like 5)

Weak evidence from HITS-CLIP, PMID 21572407 (1):
SDK2

Weak evidence from HITS-CLIP, PMID 22927820 (2):
SNX27, ZNF674

Weak evidence from HITS-CLIP, PMID 23313552 (81):
- CAMLG (calcium modulating ligand)
- DTD2 (D-aminoacyl-tRNA deacylase 2)
- PIGR (polymeric immunoglobulin receptor)
- UGGT1 (UDP-glucose glycoprotein glucosyltransferase 1)
- KIAA1328 (KIAA1328)
- SNRPD3 (small nuclear ribonucleoprotein D3 polypeptide)
- PLLP (plasmolipin)
- LLGL1 (LLGL scribble cell polarity complex component 1)
- ZNF749 (zinc finger protein 749)
- FOLR1 (folate receptor alpha)
- GOLGA3 (golgin A3)
- FUT2 (fucosyltransferase 2 (H blood group))
- GARIN1A (golgi associated RAB2 interactor 1A)
- FBXO45 (F-box protein 45)
- NUDT7 (nudix hydrolase 7)
- STK38 (serine/threonine kinase 38)
- PJVK (pejvakin)
- SIT1 (signaling threshold regulating transmembrane adaptor 1)
- GP5 (glycoprotein V platelet)
- FYTTD1 (forty-two-three domain containing 1)
- MIER3 (MIER family member 3)
- COX18 (cytochrome c oxidase assembly factor COX18)
- ADIPOQ (adiponectin, C1Q and collagen domain containing)
- DHODH (dihydroorotate dehydrogenase (quinone))
- ARL10 (ARF like GTPase 10)
- SYTL3 (synaptotagmin like 3)
- MANSC1 (MANSC domain containing 1)
- TACO1 (translational activator of cytochrome c oxidase I)
- COX6A1 (cytochrome c oxidase subunit 6A1)
- GPR137C (G protein-coupled receptor 137C)
- ASXL2 (ASXL transcriptional regulator 2)
- RAB4A (RAB4A, member RAS oncogene family)
- FNDC3B (fibronectin type III domain containing 3B)
- MICOS10 (mitochondrial contact site and cristae organizing system subunit 10)
- GPBP1 (GC-rich promoter binding protein 1)
- PNMA2 (PNMA family member 2)
- AGTRAP (angiotensin II receptor associated protein)
- C3 (complement C3)
- USP9Y (ubiquitin specific peptidase 9 Y-linked)
- ZNF417 (zinc finger protein 417)
- SFT2D2 (SFT2 domain containing 2)
- MED16 (mediator complex subunit 16)
- C11orf58 (chromosome 11 open reading frame 58)
- NCMAP (non-compact myelin associated protein)
- ZNF708 (zinc finger protein 708)
- MRNIP (MRN complex interacting protein)
- ZNF695 (zinc finger protein 695)
- CDH7 (cadherin 7)
- TFDP2 (transcription factor Dp-2)
- ZYG11A (zyg-11 family member A, cell cycle regulator)
- QPCTL (glutaminyl-peptide cyclotransferase like)
- TNFRSF13C (TNF receptor superfamily member 13C)
- MYADM (myeloid associated differentiation marker)
- CEP104 (centrosomal protein 104)
- COX6A1P2 (COX6A1 pseudogene 2)
- MSL2 (MSL complex subunit 2)
- EVI5 (ecotropic viral integration site 5)
- SOD2 (superoxide dismutase 2)
- ATP6AP1 (ATPase H+ transporting accessory protein 1)
- ZMYM1 (zinc finger MYM-type containing 1)
- SCNM1 (sodium channel modifier 1)
- CLCC1 (chloride channel CLIC like 1)
- RETREG2 (reticulophagy regulator family member 2)
- SGSM2 (small G protein signaling modulator 2)
- SLC60A1 (solute carrier family 60 member 1)
- INMT (indolethylamine N-methyltransferase)
- CACNG8 (calcium voltage-gated channel auxiliary subunit gamma 8)
- ZNF641 (zinc finger protein 641)
- TMEM120B (transmembrane protein 120B)
- ANKRD40 (ankyrin repeat domain 40)
- PURB (purine rich element binding protein B)
- TTC21B (tetratricopeptide repeat domain 21B)
- AGXT2 (alanine--glyoxylate aminotransferase 2)
- YME1L1 (YME1 like 1 ATPase)
- ATXN3 (ataxin 3)
- SLC1A5 (solute carrier family 1 member 5)
- ZNF17 (zinc finger protein 17)
- TES (testin LIM domain protein)
- NDUFS5 (NADH:ubiquinone oxidoreductase subunit S5)
- WARS1 (tryptophanyl-tRNA synthetase 1)
- DHDDS (dehydrodolichyl diphosphate synthase subunit)

Weak evidence from HITS-CLIP, PMID 23706177 (13):
- ARL8B (ARF like GTPase 8B)
- BRI3BP (BRI3 binding protein)
- COX6B1 (cytochrome c oxidase subunit 6B1)
- EXOSC2 (exosome component 2)
- IKZF3 (IKAROS family zinc finger 3)
- ITGA3 (integrin subunit alpha 3)
- PHACTR4 (phosphatase and actin regulator 4)
- PLEKHB2 (pleckstrin homology domain containing B2)
- PRIM2 (DNA primase subunit 2)
- PRXL2C (peroxiredoxin like 2C)
- SAR1A (secretion associated Ras related GTPase 1A)
- SLC11A2 (solute carrier family 11 member 2)
- SLC38A7 (solute carrier family 38 member 7)

Weak evidence from HITS-CLIP, PMID 23824327 (186):
RRAD, TESMIN, APOBEC3F, SLC10A6, NAV1, CAPZB, TMEM91, CHMP1B, UPK3BL1, CCNF, PLD6, TRAF3IP2, CRCP, RAP2B, H2BC15, WDR55, NUDT19, WIZ, RBBP4, FRRS1, PTRH2, OSBPL2, NPR1, ZNF280C, SSR3,
KIF1C, AKIP1, TIAL1, CLEC17A, SLC19A3, PPM1D, PRRG4, MCF2L2, ITGB3, CRIPT, SSR1, EBNA1BP2, NHLRC2, ZNF284, UBE2D4, DOCK7, MOB1B, PAQR5, STRIP2, SGTB, ANKFY1, PCNP, TRUB2, AHR, NKRF,
ZNF770, TTC39B, TOX4, PRECSIT, POLR3D, CDKAL1, ANGPT4, DSEL, MSRB2, LRIG2, PLEKHH1, TMEM239, ERCC6L2, UBXN2B, RMDN1, TOR1AIP2, TMPRSS11BNL, NUP155, FBXW8, PGAM5, PRICKLE1, ZNF490, ZNF623, SNRPD1, ACAA2,
SLC1A2, FAT3, HINT1, CRKL, RBMS2, IGSF6, HSD17B12, PPM1L, EXTL3, SMAD9, ZNF264, HECTD3, TRIM66, ZNF124, RNF24, WWTR1, TNS4, EHD2, TLN1, CBY3, CAPN7, XKR4, OSBPL10, CHORDC1, KLHL26,
FOSL2, RNF152, RPL7L1, ZNF607, NCKIPSD, ARSK, SNX1, CCDC77, ZNF701, POLR3K, NDUFA7, CEP43, MARCHF6, TBC1D19, CERT1, ABI2, SCUBE3, CD3D, ZNF324B, PPTC7, ZNF451, MORN4, WHAMM, TMTC1, POLR2J3,
SCD5, CSTF1, KLHL21, ZSCAN29, CLEC7A, AQP6, TIMM50, BPNT1, MTMR10, ARMH3, PCDHA6, LINC00598, RHOF, ZNF665, SLFN12L, TTC9C, GGCX, RFTN2, ATP6V1A, DNAJC10, TASOR, CCL22, SMTNL2, SLC25A34, PCDHB11,
AR, RAB36, SLC29A4, CPSF2, GLP2R, RASSF9, KIAA1210, LRRC47, DNAL1, MRO, SLC35E2A, CEP97, DSN1, IGF1, MYH9, KLLN, ZKSCAN3, UQCRQ, AGAP9, LYSET, THAP5, PMPCA, TMPPE, ATL3, DESI1,
SYNJ2, CLSTN1, DNAH9, CPM, BCL10, MRPS16, GCNT4, PLEKHA1, WDR75, AFG2A, SLC16A4

Weak evidence from HITS-CLIP, PMID 27418678 (12):
- MATN3 (matrilin 3)
- MYO18A (myosin XVIIIA)
- NRIP3 (nuclear receptor interacting protein 3)
- SOX6 (SRY-box transcription factor 6)
- TVP23C (trans-golgi network vesicle protein 23 homolog C)
- RBM43 (RNA binding motif protein 43)
- ZNF774 (zinc finger protein 774)
- SHISA2 (shisa family member 2)
- MAPKAPK5 (MAPK activated protein kinase 5)
- YY1 (YY1 transcription factor)
- ARL5C (ARF like GTPase 5C)
- ABCB7 (ATP binding cassette subfamily B member 7)

Weak evidence from PAR-CLIP, PMID 20371350 (8):
- ZNF277 (zinc finger protein 277)
- ZBTB37 (zinc finger and BTB domain containing 37)
- SUSD1 (sushi domain containing 1)
- TRIB1 (tribbles pseudokinase 1)
- PPFIA4 (PPFI scaffold protein A4)
- ETV3 (ETS variant transcription factor 3)
- TFIP11 (tuftelin interacting protein 11)
- EPM2AIP1 (EPM2A interacting protein 1)

Weak evidence from PAR-CLIP, PMID 21572407 (12):
DDX3Y, TMEM33, ZKSCAN8, HYCC1, LY6G5B, TJAP1, BTF3L4, SPTLC2, C19orf47, KLF8, TRIM4, LETM1

Weak evidence from PAR-CLIP, PMID 22012620 (10):
ANTXR2, BUB1, COA5, CRIPTO3, DYRK2, MBOAT2, MRPL17, SRD5A1, TFAM, TMPRSS12

Weak evidence from PAR-CLIP, PMID 22100165 (3):
- AQR (aquarius intron-binding spliceosomal factor)
- CDH6 (cadherin 6)
- KLF7 (KLF transcription factor 7)

Weak evidence from PAR-CLIP, PMID 22291592 (1):
- CHRNB2 (cholinergic receptor nicotinic beta 2 subunit)

Weak evidence from PAR-CLIP, PMID 23446348 (37):
- ADAMTS4 (ADAM metallopeptidase with thrombospondin type 1 motif 4)
- ALG10B (ALG10 alpha-1,2-glucosyltransferase B)
- ARL5B (ARF like GTPase 5B)
- CCNB1IP1 (cyclin B1 interacting protein 1)
- CDC14B (cell division cycle 14B)
- CEP20 (centrosomal protein 20)
- DNAH17 (dynein axonemal heavy chain 17)
- DUSP28 (dual specificity phosphatase 28)
- ESCO2 (establishment of sister chromatid cohesion N-acetyltransferase 2)
- FBXW2 (F-box and WD repeat domain containing 2)
- FTO (FTO alpha-ketoglutarate dependent dioxygenase)
- GHITM (growth hormone inducible transmembrane protein)
- GLUL (glutamate-ammonia ligase)
- GNG4 (G protein subunit gamma 4)
- IRAK3 (interleukin 1 receptor associated kinase 3)
- KHSRP (KH-type splicing regulatory protein)
- LSG1 (large 60S subunit nuclear export GTPase 1)
- MAPK1IP1L (mitogen-activated protein kinase 1 interacting protein 1 like)
- MCM7 (minichromosome maintenance complex component 7)
- MED28 (mediator complex subunit 28)
- METTL14 (methyltransferase 14, N6-adenosine-methyltransferase non-catalytic subunit)
- NKAP (NFKB activating protein)
- PRKAR2A (protein kinase cAMP-dependent type II regulatory subunit alpha)
- RPP30 (ribonuclease P/MRP subunit p30)
- SF3B3 (splicing factor 3b subunit 3)
- SLC25A45 (solute carrier family 25 member 45)
- SUGT1 (SGT1 assembly cochaperone of MIS12 kinetochore complex)
- TMEM11 (transmembrane protein 11)
- TMEM41B (transmembrane protein 41B)
- TNRC6A (trinucleotide repeat containing adaptor 6A)
- TRAM2 (translocation associated membrane protein 2)
- UBXN2A (UBX domain protein 2A)
- XIAP (X-linked inhibitor of apoptosis)
- ZCCHC8 (zinc finger CCHC-type containing 8)
- ZFAND4 (zinc finger AN1-type containing 4)
- ZNF70 (zinc finger protein 70)
- ZNF703 (zinc finger protein 703)

Weak evidence from PAR-CLIP, PMID 23592263 (58):
RNASEH2B, KLK10, NUP43, MAZ, PTPRE, CEP120, TBXA2R, ZNF557, BAK1, TTLL1, TANGO2, CDCP1, ACADL, PTP4A1, GPR157, MYH11, PIM3, NCKAP1, ZNF317, SACK1B, KCNK3, ATAD5, NRG4, YWHAE, PHAX,
SERAC1, CXCL16, GNL1, UBE2B, GABARAPL1, MIMS1, EFNA1, CTNND1, ADA2, LAX1, HAVCR2, PCBP1, PPARA, SUMF2, ZER1, HAUS3, RPRM, FN3K, RBM8A, CTDNEP1, GIGYF1, MPLKIP, EPS15L1, VPS39, TNFRSF10D,
MRPL12, PSMD11, KLHDC8A, TMEM184C, ZNF584, PIN1, DPM2, TNFRSF10B

Weak evidence from PAR-CLIP, PMID 24398324 (4):
FRK, SNTN, PARP15, ZBTB22

Weak evidence from PAR-CLIP, PMID 26701625 (42):
HNRNPU ZNF587 NPLOC4 AKT1S1 ADGRL1 KCNK5 ZNF570 NACC1 RPAP1 HDGF PLD3 ZNF251 EIF1AD SEC61A1 SRD5A3 ZNF560 FGF19 MLLT1 PCGF3 TPI1 PPP2R1A HMGA1 NUDT3 KMT2A HOXB6
LIMK1 TFAP4 MTSS2 KDM2A SETD7 LNX2 SETD5 SETD1B PSME3 CSNK1D UBL5 SMC1A TCTN2 POLR2E SPSB1 CAPNS1 BCL9L

Weak evidence from PAR-CLIP, PMID 27292025 (45):
MYOM2 TRAPPC2B S1PR2 PTK6 INTS13 RAB5B MSMO1 PSENEN ZDHHC24 ZNF329 BCL2L11 DNTTIP2 CGNL1 REEP3 SERTAD1 YES1 YWHAB HEXA GINM1 TYRO3 CLPB GAPVD1 PPFIBP1 ZSCAN22 CRPPA
STX3 GNAI3 ZNF790 USP6NL TMED10 PRR13 SP140L TCF23 CD180 RIF1 CNBP CYP51A1 ZNF713 TTL TXNDC16 WFDC8 FAM151B CRK SRSF7 LRRC3C

microRNA: hsa-miR-6788-5p
